Relations of Homo sapiens SLC39A12 in Comparative Toxicogenomics Database, through Pathway Commons
Pathway Commons computed the links between genes from records about chemicals. Many just mean that two genes share a chemical or a treatment in the cited papers.

SLC39A12 is affected by CGP 52608 [PMID 28238834]; benzo[a]pyrene [PMID 27901495].
SLC39A12 is in a complex with RORA.